Menaquinone biosynthesis in Bradyrhizobium diazoefficiens (strain JCM 10833 / BCRC 13528 / IAM 13628 / NBRC 14792 / USDA 110)

Class: Quinol/quinone metabolism

Sub-pathway: menaquinol from 1,4-dihydroxy-2-naphthoate
Step 2 of 2: Ubiquinone/menaquinone biosynthesis C-methyltransferase UbiE, gene ubiE (bll0761), UniProt Q89WD0, EC 2.1.1.163, 2.1.1.201
  a 2-demethylmenaquinol + S-adenosyl-L-methionine = a menaquinol + S-adenosyl-L-homocysteine + H(+) [RHEA:42640]
  a 2-methoxy-6-(all-trans-polyprenyl)benzene-1,4-diol + S-adenosyl-L-methionine = a 5-methoxy-2-methyl-3-(all-trans-polyprenyl)benzene-1,4-diol + S-adenosyl-L-homocysteine + H(+) [RHEA:28286]
  Evidence for the pathway: by sequence model
